hydrogen production V (PWY-6772)

Organism: Pseudomonas aeruginosa PAO1
Source: PAMDB

Proteins:
FdhE protein (fdhE, PA4809)

Metabolites:
H2; formate; CO2; H+